EC 7.1.1.9: cytochrome-c oxidase (BRENDA) (part 5 of 16)

Cofactors:
- heme; Bos taurus, eukaryota, Paracoccus denitrificans, Drosophila melanogaster, Thermus thermophilus, Geobacillus thermodenitrificans, Cereibacter sphaeroides, Pseudomonas stutzeri, Rattus norvegicus, Streptomyces lividans [Francia 2007, Collman 2009b, Collman 2009c, Koepke 2009, Ren 2010, Kim 2012, Radzi Noor 2012, Kabashima 2010, Hiser 2013, Kozuch 2013, Blomberg 2016, Hilbers 2013, Torras 2017, Du 2013, Xie 2014, Petrosillo 2013, Blundell 2013, Zuo 2013, Sharma 2013, Lu 2014, Liang 2017, Buschmann 2014]
- heme (analysis of the dynamics of the fully reduced (CuA1+ heme b 2+ CuB1+ heme a3 2+) and the mixed valence (CuA2+ heme b 3+ CuB1+ heme a3 2+) forms of the enzyme); Thermus thermophilus [Koutsoupakis 2019]
- heme (binuclear heme center); Rattus norvegicus [Leavesley 2010]
- heme (heme aa3); Cereibacter sphaeroides [Cvetkov 2007]
- heme (oxidation of heme a+a3 in cytochrome c oxidase of Prnp-/- mice is similar to that in Prnp+/+ mice); Mus musculus [Sakudo 2008]
- heme (reduction of dioxygen to water takes place at the heme a3-CuB binuclear center); synthetic construct [Liu 2007]
- heme (the protein contains two a-type heme groups); Paracoccus denitrificans [Soloviov 2014]
- heme a; Paracoccus denitrificans, Bacillus subtilis, Thermus thermophilus, Cereibacter sphaeroides, Bacillus cereus, Bacillus sp. PS3, Mammalia, Bacteria, eukaryota, Saccharomyces cerevisiae, Starkeya novella, Bos taurus, Neurospora crassa, Nitrobacter winogradskyi, Acidithiobacillus ferrooxidans, Saccharopolyspora erythraea, Nitrosomonas europaea, Geobacillus stearothermophilus, Sus scrofa, Erythrobacter longus, Pseudomonas sp., Cytobacillus firmus, Micrococcus luteus, Synechococcus elongatus PCC 7942 = FACHB-805, Anabaena sp., Synechocystis sp., Nostoc sp., synthetic construct, Homo sapiens, Mus musculus [Poole 1983, Chan 1990, Capaldi 1990a, Capaldi 1990b, Ludwig 1987, Capaldi 1983, Kadenbach 1981, Wikström 1981, Azzi 1980, Ludwig 1980, Robinson 1990, Malmström 1990a, Kai 1989, Scott 1989b, Buse 1989, Yamanaka 1988, Numata 1989, De Vrij 1989, Holm 1987, Bombelka 1986, Fee 1986, Fukumori 1987, Brunori 1987b, Fukumori 1985, Baines 1984]
- heme a; further papers [Kitada 1984, Hon-nami 1984, De Vrij 1983, Sone 1982, Heinz 1994, Henning 1995, Fromwald 1999, Cooper 2008, Collman 2009a, Bundschuh 2009, Arciello 2010, Noor 2013, Ji 2010, Muramoto 2010]
- heme a (2 heme a per complex of one subunit); Nitrobacter winogradskyi [Ludwig 1987]
- heme a (CuA and heme a are in electronic equilibrium acting as a redox pair); Paracoccus denitrificans [Wiertz 2007]
- heme a (acts as the electron transport prosthetic group of the enzyme); Homo sapiens [Napoli 2007]
- heme a (chemical structure); eukaryota [Wharton 1973]
- heme a (located in subunit I); Bacteria, eukaryota, Rhodothermus marinus [Chan 1990, Sigurdson 2001]
- heme a (spectral studies); Saccharomyces cerevisiae, Bos taurus, eukaryota [Caughey 1976, Wharton 1973]
- Heme a3; Paracoccus denitrificans, Bacillus subtilis, Thermus thermophilus, Cereibacter sphaeroides, Bacillus cereus, Bacillus sp. PS3, Mammalia, Bacteria, eukaryota, Saccharomyces cerevisiae, Starkeya novella, Nitrobacter winogradskyi, Bos taurus, Neurospora crassa, Saccharopolyspora erythraea, Geobacillus stearothermophilus, Erythrobacter longus, Micrococcus luteus, Synechococcus elongatus PCC 7942 = FACHB-805, Anabaena sp., Synechocystis sp., Nostoc sp., Mus musculus [Poole 1983, Chan 1990, Capaldi 1990a, Capaldi 1990b, Ludwig 1987, Capaldi 1983, Wikström 1981, Ludwig 1980, Robinson 1990, Malmström 1990a, Scott 1989b, Buse 1989, De Vrij 1989, Fukumori 1987, Brunori 1987b, Heinz 1994, Henning 1995, Fromwald 1999, Pilet 2007, Collman 2009a, Arciello 2010, Noor 2013, Ji 2010, Muramoto 2010]
- Heme a3 (Trp-272 is the direct reductant either to the heme a3 oxoferryl species or to CuB2+); Paracoccus denitrificans [Wiertz 2007]
- Heme a3 (closely associated with CuB); eukaryota [Wikström 1981]
- Heme a3 (located in subunit I); Paracoccus denitrificans, Bacteria, eukaryota, Rhodothermus marinus [Chan 1990, Muller 1988, Sigurdson 2001]
- Heme a3 (method for quantification of cytochrome c oxidase based upon the distinctive optical signal of the cyanide-ferroheme a3 compound in the visible region); Bos taurus [Meunier 1998]
- heme b (non-covalently bound); Pseudomonas stutzeri [Urbani 2001]
- heme c; Bacillus sp. PS3, Thermus thermophilus [Sone 1982, Noor 2013]
- heme c (2 molecules in minimal structure unit composed of the three subunits); Magnetospirillum magnetotacticum [Tamegai 1994]
- heme c (enzyme contains 3 heme c); Helicobacter pylori [Tsukita 1999]
- heme c (firmly bound); Geobacillus stearothermophilus [De Vrij 1989]
- heme c (located in subunit II); Rhodothermus marinus [Sigurdson 2001]
- heme c (non-covalently bound); Pseudomonas stutzeri [Urbani 2001]
- hemin; Saccharomyces cerevisiae [Fontanesi 2008]
- protoheme; Helicobacter pylori [Tsukita 1999]
- protoheme (1 molecule in minimal structure unit composed of the three subunits); Magnetospirillum magnetotacticum [Tamegai 1994]

Metals and ions:
- all redox-active metal centers are contained in subunits I and II; eukaryota [Chan 1990]
- enzyme contains 5 redox-active metal sites; Rhodothermus marinus [Sigurdson 2001]
- enzyme does not contain Zn; Nitrobacter winogradskyi, Erythrobacter longus [Yamanaka 1988, Fukumori 1987]
- variation of metal content with purification procedure; Bos taurus [Yewey 1988]
- Ca2+ (contains one Ca2+ per enzyme, tighly bound Ca2+ plays a structural role in the enzyme. Mutant enzyme D485A is active, binds to Ca2+ reversibly, and exhibits the red shift in the heme a absorption spectrum upon Ca2+ binding for both reduced and oxidized states of heme a. Sodium ions reverse the Ca2+-induced red shift of heme a and dramatically decrease the rate of Ca2+ binding to the mutant enzyme. With the mutant enzyme, 1 Ca2+ competes with 1 Na+ for the binding site); Cereibacter sphaeroides [Lee 2002]
- copper; Synechocystis sp., Homo sapiens, Mus musculus [Bernroitner 2009, Bundschuh 2009, Arciello 2010]
- copper (Cox17p specifically binds Cu(I) at a molar copper content of 3.3 under redzuced conditions and significantly activates the mitochondrial. The Cu-Cox17p complex is maintained between pH values from 5.0 to 7.7. Cu is completely released from Cox17p at pH 8.0. The stringent selectivity of Cox17p for cipper is required for enzyme activation); Rattus norvegicus [Kako 2004]
- copper (contains copper); Thermus thermophilus, Paracoccus denitrificans [Noor 2013, Ji 2010]
- copper (oxidation of copper in cytochrome c oxidase of Prnp-/- mice is similar to that in Prnp+/+ mice); Mus musculus [Sakudo 2008]
- Cu; Mammalia, eukaryota, Paracoccus denitrificans, Bacteria, Thermus thermophilus, Cereibacter sphaeroides, Starkeya novella, Bacillus sp. PS3, Bos taurus, Rattus norvegicus, Neurospora crassa, Nitrobacter winogradskyi, Saccharomyces cerevisiae, Synechococcus elongatus PCC 7942 = FACHB-805, Geobacillus stearothermophilus, Nitrosomonas europaea, Pseudomonas sp., Cytobacillus firmus, Squalus acanthias, Sphyrna lewini [Chan 1990, Capaldi 1990a, Ludwig 1987, Capaldi 1983, Kadenbach 1981, Wikström 1981, Azzi 1980, Ludwig 1980, Caughey 1976, Wharton 1973, Malmström 1990a, Peschek 1989, De Vrij 1989, Bombelka 1986, Fee 1986, Einarsdottir 1985, Yewey 1988, Brunori 1987b, Yamazaki 1985, Fukumori 1985, Baines 1984, Kitada 1984, Hon-nami 1984, Sone 1982, Yamanaka 1981]
- Cu; further papers [Wilson 1980, Fee 1980, Rascati 1979, Steffens 1976, Saraste 1990, Pilet 2007, Fontanesi 2008, Collman 2009a, Collman 2009b, Collman 2009c]
- Cu (0.7 copper atoms in minimal structure unit composed of the three subunits); Magnetospirillum magnetotacticum [Tamegai 1994]
- Cu (0.96 mol Cu per mol of enzyme); Pseudomonas stutzeri [Urbani 2001]
- Cu (2 Cu atoms per enzyme molecule); Nitrobacter winogradskyi [Yamanaka 1988]
- Cu (2 copper ions at the CuA site); Cereibacter sphaeroides [Qian 1997]
- Cu (2-3 Cu ions per complex of one subunit); Nitrobacter winogradskyi [Ludwig 1987]
- Cu (3 mol Cu per monomer); Bos taurus, Sus scrofa [Íblad 1989, Bombelka 1986]
- Cu (5 mol Cu per dimer); Bos taurus [Einarsdottir 1984]
- Cu (Cu-binding sites); Paracoccus denitrificans [Holm 1987]
- Cu (CuA located in subunit II); Rhodothermus marinus [Sigurdson 2001]
- Cu (CuA located in subunit II, binding of O2 and reduction); Paracoccus denitrificans, Bacteria, eukaryota [Chan 1990, Holm 1987]
- Cu (CuA may be coordinated by 2 cysteine ligands, CuA-protein coordination model); Bos taurus [Martin 1988]
- Cu (CuA-ligand structure); Bos taurus [Li 1987]
- Cu (CuB located in subunit I, electron flow from ferrocytochrome c to binuclear center); Paracoccus denitrificans, Bacteria, eukaryota [Chan 1990, Holm 1987]
- Cu (X-ray absorption fine structure, EXAFS, studies); Bos taurus [Scott 1989a]
- Cu (contains copper); Bos taurus, Paracoccus denitrificans [Muramoto 2010, Hilbers 2013]
- Cu (discussion of Cu content); Mammalia, Bacteria, Saccharomyces cerevisiae [Capaldi 1990a]
- Cu (location in subunits); Mammalia, Bacteria, eukaryota, Saccharomyces cerevisiae [Capaldi 1990b]
- Cu (models for metal binding); Bacteria [Saraste 1990]
- Cu (no CuA); Nitrosomonas europaea [Numata 1989]
- Cu (proposed third copper center, CuX, may result from impurities); eukaryota [Capaldi 1990b]
- Cu (recombinant Cox19 binds 1 mol eq of Cu(I) per monomer. Cu(I) binding may be a transient property); Saccharomyces cerevisiae [Rigby 2007]
- Cu (reduction of dioxygen to water takes place at the heme a3-CuB binuclear center); synthetic construct [Liu 2007]
- Cu (structural interpretations of cytochrome c oxidase metal active sites by X-ray absorption spectroscopy, XAS, studies); Bos taurus [Scott 1989a]
- Cu (two atoms per molecule enzyme); Pseudomonas aeruginosa [Fujiwara 1992]
- Cu CuA contains a mononuclear Cu site with 2 cysteine sulfur and 2 imidazole nitrogen atoms as ligands; Mammalia [Li 1989]
- Cu2+; Bos taurus [White 2007]
- Cu2+ (CuA and heme a are in electronic equilibrium acting as a redox pair. Trp-272 is the direct reductant either to the heme a3 oxoferryl species or to CuB2+); Paracoccus denitrificans [Wiertz 2007]
- Cu2+ (contains 2 copper centers); Arabidopsis thaliana [Radin 2015]
- Cu2+ (contains copper); Cereibacter sphaeroides, Thermus thermophilus, Pseudomonas stutzeri, Paracoccus denitrificans, Rattus norvegicus, Bos taurus [Blomberg 2016, Du 2013, Xie 2014, Soloviov 2014, Zuo 2013, Sharma 2013, Lu 2014, Liang 2017, Buschmann 2014]
- Cu2+ (copper-containing enzyme. Contains 4 atoms per molecule of the enzyme); Streptomyces viridochromogenes [Trubitsina 2015]
- Cu2+ (increases COX19 transcript levels); Arabidopsis thaliana [Attallah 2007]
- Cu2+ (interaction of inhibitor nitric oxide is either with ferrous heme iron or oxidized copper, but not both simultaneously. The noncompetitive interaction with oxidized copper results in oxidation of NO to nitrite and behaves kinetically as if it has an apparent affinity of 28 nM); Bos taurus [Mason 2006]
- Fe; Mammalia, Bacteria, eukaryota, Saccharomyces cerevisiae, Rattus norvegicus, Bos taurus, Geobacillus stearothermophilus [Chan 1990, Capaldi 1990a, Capaldi 1990b, Ludwig 1987, Kadenbach 1981, Caughey 1976, Wharton 1973, Íblad 1989, Scott 1989a, De Vrij 1989, Einarsdottir 1984, Einarsdottir 1985, Yewey 1988, Brunori 1987b, Steffens 1976, Collman 2009c]
- Fe (2 Fe per monomeric, catalytic unit of the enzyme, proton-induced X-ray emission study); Rattus norvegicus, Sus scrofa, Bos taurus [Bombelka 1986]
- Fe (3.0 iron in minimal structure unit composed of the three subunits); Magnetospirillum magnetotacticum [Tamegai 1994]
- Fe (5.3 Fe atoms per enzyme complex); Pseudomonas stutzeri [Urbani 2001]
- Fe (contains iron); Bos taurus [Muramoto 2010]
- Fe (two heme a and one protoheme per molecule enzyme); Pseudomonas aeruginosa [Fujiwara 1992]
- Fe2+; synthetic construct, Arabidopsis thaliana [Liu 2007, Attallah 2007]
- Fe2+ (interaction of inhibitor nitric oxide is either with ferrous heme iron or oxidized copper, but not both simultaneously. The affinity of NO for the oxygen-binding ferrous heme site is 0.2 nM); Bos taurus [Mason 2006]
- Fe3+ (contains iron); Thermus thermophilus, Pseudomonas stutzeri, Paracoccus denitrificans, Bos taurus, Cereibacter sphaeroides [Du 2013, Xie 2014, Soloviov 2014, Lu 2014, Liang 2017, Buschmann 2014]
- Iron (contains iron); Paracoccus denitrificans [Ji 2010]
- Mg; Mammalia, Bacteria, Saccharomyces cerevisiae, Cereibacter sphaeroides [Chan 1990, Capaldi 1990a, Qian 1997]
- Mg (1 mol per monomeric functional unit); Nitrobacter winogradskyi [Yamanaka 1988]
- Mg (functional role of Mg and ATP binding site in association with subunit IV); Bos taurus [Yewey 1988]
- Mg 1 mol per monomeric functional unit; Bos taurus [Einarsdottir 1985]
- Mg2+ (contains Mg2+); Thermus thermophilus [Noor 2013]
- Mn (when grown with 0.7 mM Mn2+ and 0.05 mM Mg2+, Mn2+ appears to be inserted into what is normally a Mg2+ site); Cereibacter sphaeroides [Qian 1997]
- Mn2+; Paracoccus denitrificans [Wiertz 2007]
- Zn; Bacteria, eukaryota, Saccharomyces cerevisiae, Bos taurus [Capaldi 1990a, Yewey 1988, Brunori 1987b]
- Zn (1 Zn per 2 Fe, i.e. per functional cytochrome aa3 unit); Bos taurus [Íblad 1989]
- Zn (1 Zn per monomeric catalytic unit, proton-induced X-ray emission studies); Rattus norvegicus, Sus scrofa, Bos taurus [Bombelka 1986]
- Zn (1 mol per 2 mol of heme a); Bos taurus [Einarsdottir 1984]
- Zn (function not known); eukaryota [Malmström 1990a]
- Zn (one-half of Zn is tightly bound to subunit VI, 1 mol per functional unit, X-ray absorption fine structure, EXAFS, studies, Zn may play a structural role); Bos taurus [Naqui 1988]
- Zn2+; Arabidopsis thaliana [Attallah 2007]

References:
[Poole 1983] Poole, R.K. Bacterial cytochrome oxidases. A structurally and functionally diverse group of electron-transfer proteins (1983), Biochim. Biophys. Acta, 726, 205-243.
[Chan 1990] Chan, S.I.; Li, P.M. Cytochrome c oxidase: understanding natures design of a proton pump (1990), Biochemistry, 29, 1-12.
[Capaldi 1990a] Capaldi, R.A. Structure and assembly of cytochrome c oxidase (1990), Arch. Biochem. Biophys., 280, 252-262.
[Capaldi 1990b] Capaldi, R.A. Structure and function of cytochrome c oxidase (1990), Annu. Rev. Biochem., 59, 569-596.
[Ludwig 1987] Ludwig, B. Cytochrome c oxidase in prokaryotes (1987), FEMS Microbiol. Rev., 46, 41-56.
[Capaldi 1983] Capaldi, R.A.; Malatesta, F.; Darley-Usmar, V.M. Structure of cytochrome c oxidase (1983), Biochim. Biophys. Acta, 726, 135-148.
[Kadenbach 1981] Kadenbach, B.; Merle, P. On the function of multiple subunits of cytochrome c oxidase from higher eukaryotes (1981), FEBS Lett., 135, 1-11.
[Wikström 1981] Wikström, M.; Krab, K.; Saraste, M. Proton-translocating cytochrome complexes (1981), Annu. Rev. Biochem., 50, 623-655.
[Azzi 1980] Azzi, A. Cytochrome c oxidase. Towards a clarification of its structure, interactions and mechanism (1980), Biochim. Biophys. Acta, 594, 231-252.
[Ludwig 1980] Ludwig, B. Heme aa3-type cytochrome c oxidases from bacteria (1980), Biochim. Biophys. Acta, 594, 177-189.
[Caughey 1976] Caughey, W.S.; Wallace, W.J.; Volpe, J.A.; Yoshikawa, S. Cytochrome c oxidase (1976), The Enzymes, 3rd Ed. (Boyer, P. D. , ed. ), 13, 299-344.
[Wharton 1973] Wharton, D.C. Cytochrome oxidase (1973), Inorg. Biochem., 2, 955-987.
[Robinson 1990] Robinson, N.C.; Dale, M.P.; Talbert, L.H. Subunit analysis of bovine cytochrome c oxidase by reverse phase high performance liquid chromatography (1990), Arch. Biochem. Biophys., 281, 239-244.
[Malmström 1990a] Malmström, B.G. Cytochrome oxidase: some unsolved problems and controversial issues (1990), Arch. Biochem. Biophys., 280, 233-241.
[Íblad 1989] Íblad, M.; Selin, E.; Malmström, B.; Strid, L.; Aasa, R.; Malmström, B.G. Analytical characterization of cytochrome oxidase preparations with regard to metal and phospholipid contents, peptide composition and catalytic activity (1989), Biochim. Biophys. Acta, 975, 267-270.
[Kai 1989] Kai, M.; Yano, T.; Fukumori, Y.; Yamanaka, T. Cytochrome oxidase of an acidophilic iron-oxidizing bacterium, Thiobacillus ferrooxidans, functions at pH 3.5 (1989), Biochem. Biophys. Res. Commun., 160, 839-843.
[Scott 1989a] Scott, R.A. X-ray absorption spectroscopic investigations of cytochrome c oxidase structure and function (1989), Annu. Rev. Biophys. Biophys. Chem., 18, 137-158.
[Li 1989] Li, P.M.; Malmström, B.G.; Chan, S.I. The nature of CuA in cytochrome c oxidase (1989), FEBS Lett., 248, 210-211.
[Scott 1989b] Scott, R.I.; Poole, R.K.; Williams, H. The electron transport chain of Streptomyces erythreus: possible function of cytochrome aa3 and a novel green pigment (1989), Curr. Microbiol., 18, 297-302.
[Buse 1989] Buse, G.; Hensel, S.; Fee, J.A. Evidence for cytochrome oxidase subunit I and a cytochrome c subunit II fused protein in the cytochrome c1aa3 of Thermus thermophilus. How old is cytochrome oxidase? (1989), Eur. J. Biochem., 181, 261-268.
[Yamanaka 1988] Yamanaka, T.; Fukumori, Y. The nitrite oxidizing system of Nitrobacter winogradskyi (1988), FEMS Microbiol. Rev., 54, 259-270.
[Peschek 1989] Peschek, G.A.; Wastyn, M.; Trnka, M.; Molitor, V.; Fry, I.V.; Packer, L. Characterization of the cytochrome c oxidase in isolated and purified plasma membranes from the cyanobacterium Anacystis nidulans (1989), Biochemistry, 28, 3057-3063.
[Numata 1989] Numata, M.; Yamazaki, T.; Fukumori, Y.; Yamanaka, T. Some properties of Nitrosomonas europaea cytochrome c oxidase (aa3-type) which lacks CuA (1989), J. Biochem., 105, 245-248.
[De Vrij 1989] De Vrij, W.; Heyne, R.I.; Konings, W.N. Characterization and application of a thermostable primary transport system: cytochrome c oxidase from Bacillus stearothermophilus (1989), Eur. J. Biochem., 178, 763-770.
[Naqui 1988] Naqui, A.; Powers, L.; Lundeen, M.; Constantinescu, A.; Chance, B. On the environment of zinc in beef heart cytochrome c oxidase: an x-ray absorption study (1988), J. Biol. Chem., 263, 12342-12345.
[Holm 1987] Holm, L.; Saraste, M.; Wikström, M. Structural models of the redox centres in cytochrome oxidase (1987), EMBO J., 6, 2819-2823.
[Bombelka 1986] Bombelka, E.; Richter, F.W.; Stroh, A.; Kadenbach, B. Analysis of the Cu, Fe, and Zn contents in cytochrome C oxidases from different species and tissues by proton-induced X-ray emission (PIXE) (1986), Biochem. Biophys. Res. Commun., 140, 1007-1014.
[Fee 1986] Fee, J.A.; Kuila, D.; Mather, M.W.; Yoshida, T. Respiratory proteins from extremely thermophilic, aerobic bacteria (1986), Biochim. Biophys. Acta, 853, 153-185.
[Einarsdottir 1984] Einarsdottir, O.; Caughey, W.S. Zinc is a constituent of bovine heart cytochrome c oxidase preparations (1984), Biochem. Biophys. Res. Commun., 124, 836-842.
[Einarsdottir 1985] Einarsdottir, O.; Caughey, W.S. Bovine heart cytochrome c oxidase preparations contain high affinity binding sites for magnesium as well as for zinc, copper, and heme iron (1985), Biochem. Biophys. Res. Commun., 129, 840-847.
[Martin 1988] Martin, C.T.; Scholes, C.P.; Chan, S.I. On the nature of cysteine coordination to CuA in cytochrome c oxidase (1988), J. Biol. Chem., 263, 8420-8429.
[Muller 1988] Muller, M.; Schläpfer, B.; Azzi, A. Preparation of a one-subunit cytochrome oxidase from Paracoccus denitrificans: spectral analysis and enzymatic activity (1988), Biochemistry, 27, 7546-7551.
[Fukumori 1987] Fukumori, Y.; Watanabe, K.; Yamanaka, T. Cytochrome aa3 from the aerobic photoheterotroph Erythrobacter longus: purification, and enzymatic and molecular features (1987), J. Biochem., 102, 777-784.
[Yewey 1988] Yewey, G.L.; Caughey, W.S. Metals of bovine heart cytochrome c oxidase (1988), Ann. N. Y. Acad. Sci., 550, 22-32.
[Brunori 1987b] Brunori, M.; Antonini, G.; Malatesta, F.; Sarti, P.; Wilson, M.T. Structure and function of cytochrome oxidase: a second look (1987), Adv. Inorg. Biochem., 7, 93-154.
[Li 1987] Li, M.P.; Gelles, J.; Chan, S.I.; Sullivan, R.J.; Scott, R.A. Extended X-ray absorption fine structure of copper in CuA-depleted, p-(hydroxymercuri)benzoate-modified, and native cytochrome c oxidase (1987), Biochemistry, 26, 2091-2095.
[Yamazaki 1985] Yamazaki, T.; Fukumori, Y.; Yamanaka, T. Cytochrome a1 of Nitrosomonas europaea resemble aa3-type cytochrome c oxidase in many respects (1985), Biochim. Biophys. Acta, 810, 174-183.
[Fukumori 1985] Fukumori, Y.; Nakayama, K.; Yamanaka, T. Cytochrome c oxidase of Pseudomonas AM 1: purification, and molecular and enzymatic properties (1985), J. Biochem., 98, 493-499.
[Baines 1984] Baines, B.; Hubbard, J.A.M.; Poole, R.K. Purification and partial characterization of two cytochrome oxidases (caa3 and o) from the thermophilic bacterium PS3 (1984), Biochim. Biophys. Acta, 766, 438-445.
[Kitada 1984] Kitada, M.; Krulwich, T.A. Purification and characterization of the cytochrome oxidase from alkalophilic Bacillus firmus RAB (1984), J. Bacteriol., 158, 963-966.
[Hon-nami 1984] Hon-nami, K.; Oshima, T. Purification and characterization of cytochrome c oxidase from Thermus thermophilus HB8 (1984), Biochemistry, 23, 454-460.
[De Vrij 1983] De Vrij, W.; Azzi, A.; Konings, W.N. Structural and functional properties of cytochrome c oxidase from Bacillus subtilis W23 (1983), Eur. J. Biochem., 131, 97-103.
[Sone 1982] Sone, N.; Yanagita, Y. A cytochrome aa3-type terminal oxidase of a thermophilic bacterium. Purification, properties and proton pumping (1982), Biochim. Biophys. Acta, 682, 216-226.
[Yamanaka 1981] Yamanaka, T.; Kamita, Y.; Fukumori, Y. Molecular and enzymatic properties of cytochrome aa3-type terminal oxidase derived from Nitrobacter agilis (1981), J. Biochem., 89, 265-273.
[Wilson 1980] Wilson, M.T.; Lalla-Maharajh, W.; Darley-Usmar, V.; Bonaventura, J.; Bonaventura, C.; Brunori, M. Structural and functional properties of cytochrome c oxidases isolated from sharks (1980), J. Biol. Chem., 255, 2722-2728.
[Fee 1980] Fee, J.A.; Choc, M.G.; Findling, K.L.; Lorence, R.; Yoshida, T. Properties of a copper-containing cytochrome c1aa3 complex: a terminal oxidase of the extreme thermophile Thermus thermophilus HB8 (1980), Proc. Natl. Acad. Sci. USA, 77, 147-151.
[Rascati 1979] Rascati, R.J.; Parsons, P. Purification and characterization of cytochrome c oxidase from rat liver mitochondria (1979), J. Biol. Chem., 254, 1586-1593.
[Steffens 1976] Steffens, G.; Buse, G. Studies on cytochrome c oxidase. I. Purification and characterization of bovine myocardial enzyme and identification of peptide chains in the complex (1976), Hoppe-Seyler's Z. Physiol. Chem., 357, 1125-1137.
[Saraste 1990] Saraste, M. Structural features of cytochrome oxidase (1990), Q. Rev. Biophys., 23, 331-366.
[Heinz 1994] Heinz, G.; Dose, K.; Nawroth, T. Purification of a cytochrome aa3 terminal oxidase from protoplast membrane vesicles of Micrococcus luteus (1994), FEMS Microbiol. Lett., 124, 173-178.
[Henning 1995] Henning, W.; Vo, L.; Albanese, J.; Hill, B.C. High-yield purification of cytochrome aa3 and cytochrome caa3 oxidases from Bacillus subtilis plasma membranes (1995), Biochem. J., 309, 279-283.
[Tamegai 1994] Tamegai, H.; Fukumori, Y. Purification, and some molecular and enzymic features of a novel ccb-type cytochrome c oxidase from a microaerobic denitrifier, Magnetospirillum magnetotacticum (1994), FEBS Lett., 347, 22-26.
[Qian 1997] Qian, J.; Shi, W.; Pressler, M.; Hoganson, C.; Mills, D.; Babcock, G.T.; Ferguson-Miller, S. Aspartate-407 in Rhodobacter sphaeroides cytochrome c oxidase is not required for proton pumping or manganese binding (1997), Biochemistry, 36, 2539-2543.
[Meunier 1998] Meunier, B.; Rich, P.R. Quantitation and characterization of cytochrome c oxidase in complex systems (1998), Anal. Biochem., 260, 237-243.
[Fromwald 1999] Fromwald, S.; Zoder, R.; Wastyn, M.; Lubben, M.; Peschek, G.A. Extended heme promiscuity in the cyanobacterial cytochrome c oxidase: characterization of native complexes containing hemes A, O, and D, respectively (1999), Arch. Biochem. Biophys., 367, 122-128.
[Tsukita 1999] Tsukita, S.; Koyanagi, S.; Nagata, K.; Koizuka, H.; Akashi, H.; Shimoyama, T.; Tamura, T.; Sone, N. Characterization of a cb-type cytochrome c oxidase from Helicobacter pylori (1999), J. Biochem., 125, 194-201.
[Sigurdson 2001] Sigurdson, H.; Namslauer, A.; Pereira, M.M.; Teixeira, M.; Brzezinski, P. Ligand Binding and the Catalytic Reaction of Cytochrome caa3 from the Thermophilic Bacterium Rhodothermus marinus (2001), Biochemistry, 40, 10578-10585.
[Urbani 2001] Urbani, A.; Gemeinhardt, S.; Warne, A.; Saraste, M. Properties of the detergent solubilised cytochrome c oxidase (cytochrome cbb(3)) purified from Pseudomonas stutzeri (2001), FEBS Lett., 508, 29-35.
[Kako 2004] Kako, K.; Takehara, A.; Arai, H.; Onodera, T.; Takahashi, Y.; Hanagata, H.; Ogra, Y.; Takagi, H.; Kodama, H.; Suzuki, K.T.; Munekata, E.; Fukamizu, A. A selective requirement for copper-dependent activation of cytochrome c oxidase by Cox17p (2004), Biochem. Biophys. Res. Commun., 324, 1379-1385.
[Lee 2002] Lee, A.; Kirichenko, A.; Vygodina, T.; Siletsky, S.A.; Das, T.K.; Rousseau, D.L.; Gennis, R.; Konstantinov, A.A. Ca2+-binding site in Rhodobacter sphaeroides cytochrome c oxidase (2002), Biochemistry, 41, 8886-8898.
[Fujiwara 1992] Fujiwara, T.; Fukumori, Y. A novel terminal oxidase, cytochrome baa3 purified from aerobically grown Pseudomonas aeruginosa: it shows a clear difference between resting state and pulsed state (1992), J. Biochem., 112, 290 - 298.
[Francia 2007] Francia, F.; Giachini, L.; Boscherini, F.; Venturoli, G.; Capitanio, G.; Martino, P.L.; Papa, S. The inhibitory binding site(s) of Zn2+ in cytochrome c oxidase (2007), FEBS Lett., 581, 611-616.
[Mason 2006] Mason, M.G.; Nicholls, P.; Wilson, M.T.; Cooper, C.E. Nitric oxide inhibition of respiration involves both competitive (heme) and noncompetitive (copper) binding to cytochrome c oxidase (2006), Proc. Natl. Acad. Sci. USA, 103, 708-713.
[Pilet 2007] Pilet, E.; Nitschke, W.; Liebl, U.; Vos, M.H. Accommodation of NO in the active site of mammalian and bacterial cytochrome c oxidase aa3 (2007), Biochim. Biophys. Acta, 1767, 387-392.
[Napoli 2007] Napoli, E.; Morin, D.; Bernhardt, R.; Buckpitt, A.; Cortopassi, G. Hemin rescues adrenodoxin, heme a and cytochrome oxidase activity in frataxin-deficient oligodendroglioma cells (2007), Biochim. Biophys. Acta, 1772, 773-780.
[Cooper 2008] Cooper, C.E.; Mason, M.G.; Nicholls, P. A dynamic model of nitric oxide inhibition of mitochondrial cytochrome c oxidase (2008), Biochim. Biophys. Acta, 1777, 867-876.
[White 2007] White, K.N.; Sen, I.; Szundi, I.; Landaverry, Y.R.; Bria, L.E.; Konopelski, J.P.; Olmstead, M.M.; Einarsdottir, O. Synthesis and structural characterization of cross-linked histidine-phenol Cu(ii) complexes as cytochrome c oxidase active site models (2007), Chem. Commun. (Camb. ), 21, 3252-3254.
[Liu 2007] Liu, J.G.; Naruta, Y.; Tani, F. Synthetic models of the active site of cytochrome C oxidase: influence of tridentate or tetradentate copper chelates bearing a His--Tyr linkage mimic on dioxygen adduct formation by heme/Cu complexes (2007), Chemistry, 13, 6365-6378.
[Fontanesi 2008] Fontanesi, F.; Jin, C.; Tzagoloff, A.; Barrientos, A. Transcriptional activators HAP/NF-Y rescue a cytochrome c oxidase defect in yeast and human cells (2008), Hum. Mol. Genet., 17, 775-788.
[Rigby 2007] Rigby, K.; Zhang, L.; Cobine, P.A.; George, G.N.; Winge, D.R. characterization of the cytochrome c oxidase assembly factor Cox19 of Saccharomyces cerevisiae (2007), J. Biol. Chem., 282, 10233-10242.
[Wiertz 2007] Wiertz, F.G.; Richter, O.M.; Ludwig, B.; de Vries, S. Kinetic resolution of a tryptophan-radical intermediate in the reaction cycle of Paracoccus denitrificans cytochrome c oxidase (2007), J. Biol. Chem., 282, 31580-31591.
[Attallah 2007] Attallah, C.V.; Welchen, E.; Pujol, C.; Bonnard, G.; Gonzalez, D.H. Characterization of Arabidopsis thaliana genes encoding functional homologues of the yeast metal chaperone Cox19p, involved in cytochrome c oxidase biogenesis (2007), Plant Mol. Biol., 65, 343-355.
[Cvetkov 2007] Cvetkov, T.L.; Prochaska, L.J. Biophysical and biochemical characterization of reconstituted and purified Rhodobacter sphaeroides cytochrome c oxidase in phospholipid vesicles sheds insight into its functional oligomeric structure (2007), Protein Expr. Purif., 56, 189-196.
[Sakudo 2008] Sakudo, A.; Taniuchi, Y.; Kobayashi, T.; Onodera, T.; Ikuta, K. Normal cytochrome C oxidase activity in prion protein gene-deficient mice (2008), Protein Pept. Lett., 15, 250-254.
[Bernroitner 2009] Bernroitner, M.; Tangl, D.; Lucini, C.; Furtmueller, P.G.; Peschek, G.A.; Obinger, C. Cyanobacterial cytochrome c(M): probing its role as electron donor for Cu(A) of cytochrome c oxidase (2009), Biochim. Biophys. Acta, 1787, 135-143.
[Collman 2009a] Collman, J.P.; Dey, A.; Barile, C.J.; Ghosh, S.; Decreau, R.A. Inhibition of electrocatalytic O(2) reduction of functional CcO models by competitive, non-competitive, and mixed inhibitors (2009), Inorg. Chem., 48, 10528-10534.
[Collman 2009b] Collman, J.P.; Ghosh, S.; Dey, A.; Decreau, R.A.; Yang, Y. Catalytic reduction of O2 by cytochrome C using a synthetic model of cytochrome C oxidase (2009), J. Am. Chem. Soc., 131, 5034-5035.
[Bundschuh 2009] Bundschuh, F.A.; Hannappel, A.; Anderka, O.; Ludwig, B. Surf1, associated with Leigh syndrome in humans, is a heme-binding protein in bacterial oxidase biogenesis (2009), J. Biol. Chem., 284, 25735-25741.
[Arciello 2010] Arciello, M.; Capo, C.R.; Cozzolino, M.; Ferri, A.; Nencini, M.; Carri, M.T.; Rossi, L. Inactivation of cytochrome c oxidase by mutant SOD1s in mouse motoneuronal NSC-34 cells is independent from copper availability but is because of nitric oxide (2010), J. Neurochem., 112, 183-192.
[Collman 2009c] Collman, J.P.; Dey, A.; Yang, Y.; Ghosh, S.; Decreau, R.A. O2 reduction by a functional heme/nonheme bis-iron NOR model complex (2009), Proc. Natl. Acad. Sci. USA, 106, 10528-10533.
[Koepke 2009] Koepke, J.; Olkhova, E.; Angerer, H.; Mueller, H.; Peng, G.; Michel, H. High resolution crystal structure of Paracoccus denitrificans cytochrome c oxidase: new insights into the active site and the proton transfer pathways (2009), Biochim. Biophys. Acta, 1787, 635-645.
[Leavesley 2010] Leavesley, H.B.; Li, L.; Mukhopadhyay, S.; Borowitz, J.L.; Isom, G.E. Nitrite-mediated antagonism of cyanide inhibition of cytochrome c oxidase in dopamine neurons (2010), Toxicol. Sci., 115, 569-576.
[Ren 2010] Ren, J.C.; Rebrin, I.; Klichko, V.; Orr, W.C.; Sohal, R.S. Cytochrome c oxidase loses catalytic activity and structural integrity during the aging process in Drosophila melanogaster (2010), Biochem. Biophys. Res. Commun., 401, 64-68.
[Kim 2012] Kim, Y.C.; Hummer, G. Proton-pumping mechanism of cytochrome c oxidase: a kinetic master-equation approach (2012), Biochim. Biophys. Acta, 1817, 526-536.
[Radzi Noor 2012] Radzi Noor, M.; Soulimane, T. Bioenergetics at extreme temperature: Thermus thermophilus ba3- and caa3-type cytochrome c oxidases (2012), Biochim. Biophys. Acta, 1817, 638-649.
[Noor 2013] Noor, M.R.; Soulimane, T. Structure of caa3 cytochrome c oxidase - a nature-made enzyme-substrate complex (2013), Biol. Chem., 394, 579-591.
[Kabashima 2010] Kabashima, Y.; Ueda, N.; Sone, N.; Sakamoto, J. Mutation analysis of the interaction of B-type cytochrome c oxidase with its natural substrate cytochrome c-551 (2010), J. Biosci. Bioeng., 109, 325-330.
[Ji 2010] Ji, H.; Das, T.K.; Puustinen, A.; Wikstroem, M.; Yeh, S.R.; Rousseau, D.L. Modulation of the active site conformation by site-directed mutagenesis in cytochrome c oxidase from Paracoccus denitrificans (2010), J. Inorg. Biochem., 104, 318-323.
[Muramoto 2010] Muramoto, K.; Ohta, K.; Shinzawa-Itoh, K.; Kanda, K.; Taniguchi, M.; Nabekura, H.; Yamashita, E.; Tsukihara, T.; Yoshikawa, S. Bovine cytochrome c oxidase structures enable O2 reduction with minimization of reactive oxygens and provide a proton-pumping gate (2010), Proc. Natl. Acad. Sci. USA, 107, 7740-7745.
[Hiser 2013] Hiser, C.; Buhrow, L.; Liu, J.; Kuhn, L.; Ferguson-Miller, S. A conserved amphipathic ligand binding region influences K-path-dependent activity of cytochrome C oxidase (2013), Biochemistry, 52, 1385-1396 .
[Kozuch 2013] Kozuch, J.; von der Hocht, I.; Hilbers, F.; Michel, H.; Weidinger, I.M. Resonance Raman characterization of the ammonia-generated oxo intermediate of cytochrome c oxidase from Paracoccus denitrificans (2013), Biochemistry, 52, 6197-6202 .
[Blomberg 2016] Blomberg, M.R. Mechanism of oxygen reduction in cytochrome c oxidase and the role of the active site tyrosine (2016), Biochemistry, 55, 489-500 .
[Hilbers 2013] Hilbers, F.; Von Der Hocht, I.; Ludwig, B.; Michel, H. True wild type and recombinant wild type cytochrome c oxidase from Paracoccus denitrificans show a 20-fold difference in their catalase activity (2013), Biochim. Biophys. Acta, 1827, 319-327 .
[Trubitsina 2015] Trubitsina, L.I.; Tishchenko, S.V.; Gabdulkhakov, A.G.; Lisov, A.V.; Zakharova, M.V.; Leontievsky, A.A. Structural and functional characterization of two-domain laccase from Streptomyces viridochromogenes (2015), Biochimie, 112, 151-159 .
[Torras 2017] Torras, J.; Maccarrone, M.; Dainese, E. Molecular dynamics study on the apo- and holo-forms of 5-lipoxygenase (2017), Biotechnol. Appl. Biochem., 65, 54-61.
[Radin 2015] Radin, I.; Mansilla, N.; Roedel, G.; Steinebrunner, I. The Arabidopsis COX11 homolog is essential for cytochrome c oxidase activity (2015), Front. Plant Sci., 6, 1091 .
[Du 2013] Du, W.G.; Noodleman, L. Density functional study for the bridged dinuclear center based on a high-resolution X-ray crystal structure of ba3 cytochrome c oxidase from Thermus thermophilus (2013), Inorg. Chem., 52, 14072-14088 .
[Xie 2014] Xie, H.; Buschmann, S.; Langer, J.D.; Ludwig, B.; Michel, H. Biochemical and biophysical characterization of the two isoforms of cbb3-type cytochrome c oxidase from Pseudomonas stutzeri (2014), J. Bacteriol., 196, 472-482 .
[Petrosillo 2013] Petrosillo, G.; De Benedictis, V.; Ruggiero, F.M.; Paradies, G. Decline in cytochrome c oxidase activity in rat-brain mitochondria with aging. Role of peroxidized cardiolipin and beneficial effect of melatonin (2013), J. Bioenerg. Biomembr., 45, 431-440 .
[Soloviov 2014] Soloviov, M.; Meuwly, M. CO-dynamics in the active site of cytochrome c oxidase (2014), J. Chem. Phys., 140, 145101 .
[Blundell 2013] Blundell, K.L.; Wilson, M.T.; Svistunenko, D.A.; Vijgenboom, E.; Worrall, J.A. Morphological development and cytochrome c oxidase activity in Streptomyces lividans are dependent on the action of a copper bound Sco protein (2013), Open Biology, 3, 120163 .
[Zuo 2013] Zuo, X.; Dong, D.; Sun, M.; Xie, H.; Kang, Y.J. Homocysteine restricts copper availability leading to suppression of cytochrome C oxidase activity in phenylephrine-treated cardiomyocytes (2013), PLoS ONE, 8, e67549 .
[Sharma 2013] Sharma, V.; Karlin, K.D.; Wikstroem, M. Computational study of the activated O(H) state in the catalytic mechanism of cytochrome c oxidase (2013), Proc. Natl. Acad. Sci. USA, 110, 16844-16849 .
[Lu 2014] Lu, J.; Gunner, M.R. Characterizing the proton loading site in cytochrome c oxidase (2014), Proc. Natl. Acad. Sci. USA, 111, 12414-12419 .
[Liang 2017] Liang, R.; Swanson, J.M.J.; Wikstroem, M.; Voth, G.A. Understanding the essential proton-pumping kinetic gates and decoupling mutations in cytochrome c oxidase (2017), Proc. Natl. Acad. Sci. USA, 114, 5924-5929 .
[Buschmann 2014] Buschmann, S.; Richers, S.; Ermler, U.; Michel, H. A decade of crystallization drops crystallization of the cbb3 cytochrome c oxidase from Pseudomonas stutzeri (2014), Protein Sci., 23, 411-422 .
[Koutsoupakis 2019] Koutsoupakis, C.; Soulimane, T.; Varotsis, C. Discrete ligand binding and electron transfer properties of ba3-cytochrome c oxidase from Thermus thermophilus evolutionary adaption to low oxygen and high temperature environments (2019), Acc. Chem. Res., 52, 1380-1390 .